MNXR167570: reaction in the MetaNetX namespace

Reaction: reduced [NADPH--hemoprotein reductase] (MNXM1090405) + 22-oxodocosanoate (MNXM6762) + O2 (MNXM735438) = oxidized [NADPH--hemoprotein reductase] (MNXM1090406) + docosanedioate (MNXM11428) + H2O (WATER)
Not balanced or not checked.
Compounds:
- reduced [NADPH--hemoprotein reductase] (MNXM1090405; rheaG:11964)
- 22-oxodocosanoate (MNXM6762; chebi:76298), C22H41O3, charge -1, SMILES O=CCCCCCCCCCCCCCCCCCCCCC(=O)[O-]
- O2 (MNXM735438; chebi:15379), O2, charge 0, SMILES O=O
- oxidized [NADPH--hemoprotein reductase] (MNXM1090406; rheaG:11965)
- docosanedioate (MNXM11428; chebi:76299), C22H40O4, charge -2, SMILES O=C([O-])CCCCCCCCCCCCCCCCCCCCC(=O)[O-]
- H2O (WATER; mnx:WATER), H2O, charge 0, SMILES [H]O[H]

The same reaction in each source database:
- Rhea 39043: 22-oxodocosanoate + reduced [NADPH--hemoprotein reductase] + O2 = docosanedioate + oxidized [NADPH--hemoprotein reductase] + H2O + 2 H(+)
